IFNGR1: pathway-derived functional interactions
Reactome functional interaction network. Organism: Homo sapiens.

- IFNGR1 acts on [activation, catalysis, inhibition] PTPN11.
- IFNGR1 acts on [activation, catalysis] MAPK1, MAPK3.
- IFNGR1 acts on [activation, same complex, shared input] STAT1.
- IFNGR1 acts on [activation] CALM3, CBL, MAP3K1, MAP3K11, PIK3CA, PIK3R1, YBX1.
- IFNGR1 acts on and is acted on by [activation, catalysis] CAMK2A, CAMK2B, CAMK2D, CAMK2G.
- IFNGR1 acts on and is acted on by [catalysis, same complex, shared input] IFNG, IFNGR2, JAK1, JAK2.
- IFNGR1 is acted on by [catalysis, same reaction] PTPN6.
- IFNGR1 is acted on by [catalysis] PRKCD, PTPN1.
- IFNGR1 is acted on by [expression control] STAT3.
- IFNGR1 is functionally linked, without direction, to [same complex, same reaction, shared input] SOCS1, SOCS3.
- IFNGR1 is functionally linked, without direction, to [same complex, shared input] PTPN2, RAF1.
- IFNGR1 is functionally linked, without direction, to [same complex] HSPA1B.